Left side:
- dodecanoyl-CoA [lauroyl-CoA(4−)]: CHEBI:57375; formula C33H54N7O17P3S, charge -4; SMILES CCCCCCCCCCCC(=O)SCCNC(=O)CCNC(=O)[C@H](O)C(C)(C)COP(=O)([O-])OP(=O)([O-])OC[C@H]1O[C@@H](n2cnc3c(N)ncnc32)[C@H](O)[C@@H]1OP(=O)([O-])[O-]
- 2-oxoglutarate [2-oxoglutarate(2−)]: CHEBI:16810; formula C5H4O5, charge -2; SMILES O=C([O-])CCC(=O)C(=O)[O-]
- O2 [dioxygen]: CHEBI:15379; formula O2, charge 0; SMILES O=O
Right side:
- 2-hydroxydodecanoyl-CoA [2-hydroxydodecanoyl-CoA(4−)]: CHEBI:138299; formula C33H54N7O18P3S, charge -4; SMILES CCCCCCCCCCC(O)C(=O)SCCNC(=O)CCNC(=O)[C@H](O)C(C)(C)COP(=O)([O-])OP(=O)([O-])OC[C@H]1O[C@@H](n2cnc3c(N)ncnc32)[C@H](O)[C@@H]1OP(=O)([O-])[O-]
- succinate [succinate(2−)]: CHEBI:30031; formula C4H4O4, charge -2; SMILES O=C([O-])CCC(=O)[O-]
- CO2 [carbon dioxide]: CHEBI:16526; formula CO2, charge 0; SMILES O=C=O
Reaction SMILES (left to right): CCCCCCCCCCCC(=O)SCCNC(=O)CCNC(=O)[C@H](O)C(C)(C)COP(=O)([O-])OP(=O)([O-])OC[C@H]1O[C@@H](N2C=NC3=C2N=CN=C3N)[C@H](O)[C@@H]1OP(=O)([O-])[O-].O=C([O-])CCC(=O)C(=O)[O-].O=O>>CCCCCCCCCCC(O)C(=O)SCCNC(=O)CCNC(=O)[C@H](O)C(C)(C)COP(=O)([O-])OP(=O)([O-])OC[C@H]1O[C@@H](N2C=NC3=C2N=CN=C3N)[C@H](O)[C@@H]1OP(=O)([O-])[O-].O=C([O-])CCC(=O)[O-].O=C=O
Status: approved, chemically balanced.

Enzymes curated in Swiss-Prot (4 proteins, 4 organisms):
- Homo sapiens (Human): PHYH, Phytanoyl-CoA dioxygenase, peroxisomal (O14832; physiological direction left-to-right; experimental; PMID:12031666)
- Bos taurus (Bovine): PHYH, Phytanoyl-CoA dioxygenase, peroxisomal (O18778; physiological direction left-to-right; by similarity)
- Mus musculus (Mouse): Phyh, Phytanoyl-CoA dioxygenase, peroxisomal (O35386; physiological direction left-to-right; by similarity)
- Rattus norvegicus (Rat): Phyh, Phytanoyl-CoA dioxygenase, peroxisomal (P57093; physiological direction left-to-right; by similarity)

Literature: PMID:12031666

These participants make up RHEA:54628: dodecanoyl-CoA + 2-oxoglutarate + O2 = 2-hydroxydodecanoyl-CoA + succinate + CO2
